Reaction: CO2 (MNXM13) + Octadecynoyl-ACP (MNXM147243) + 4 NADP(+) (MNXM5) + ACP (MNXM740696) + 5 H2O (WATER) = O-(S-hexadecanoylpantetheine-4'-phosphoryl)-L-serine residue (MNXM728537) + Malonyl-acyl-carrierprotein- (MNXM731940) + 2 O2 (MNXM735438) + 4 NADPH (MNXM738702)
Not balanced or not checked.

The same reaction in each source database:
- ModelSEED: 4 NADPH + 2 O2 + 4 H+ + Malonyl-acyl-carrierprotein- + Palmitoyl-ACP = 5 H2O + 4 NADP + CO2 + ACP + Octadecynoyl-ACP

Names: fatty-acyl-ACP synthase (n-C18:2ACP), mitochondrial; FAS182ACPm; fatty-acyl-ACP synthase (n-C18:2ACP)

Source identifiers: ModelSEED rxn09425
MetaNetX MNXR136017
